Chloral (cpd10563) in ModelSEED biochemistry

formula C2HCl3O, charge 0, mass 146.0; SMILES O=CC(Cl)(Cl)Cl; InChIKey HFFLGKNGCAIQMO-UHFFFAOYSA-N

Synonyms: Trichloroacetaldehyde

KEGG C14866

Formed in:
- NADPH + O2 + H+ + TCE => H2O + NADP + Chloral (rxn04902, EC 1.14.14.1)
- Chloral hydrate => H2O + Chloral (rxn04904)
- TCE => Chloral (rxn16008, EC 1.14.-.-)
- Trichloroethanol => 2 H+ + Chloral (rxn16011, EC 1.1.-.-)
Consumed in:
- Chloral => Trichloroacetate (rxn16012, EC 1.1.-.-)